Ankrah2021 - Genome scale metabolic model of Drosophila gut microbe Acetobacter tropicalis (BioModels MODEL2002040004): UDP-N-Acetyl-D-Glucosamine Biosynthesis I
Organism: Acetobacter tropicalis
4 reactions and 3 genes.

reaction | equation | compartment | EC | gene rule | PMID
GF6PTA: Glutamine-fructose-6-phosphate transaminase | D-Fructose 6-phosphate + L-Glutamine ⇌ D-Glucosamine 6-phosphate + L-Glutamate | cytoplasm | 2.6.1.16 | AtDm6_2295 | -
PGAMT: Phosphoglucosamine mutase | D-Glucosamine 6-phosphate ⇌ D-Glucosamine1-phosphate | cytoplasm | 5.4.2.10 | AtDm6_3649 | -
G1PACT: Glucosamine-1-phosphate N-acetyltransferase | Acetyl-CoA + D-Glucosamine1-phosphate → N-Acetyl-D-glucosamine 1-phosphate + CoA + H+ | cytoplasm | 2.3.1.157 | AtDm6_2294 | -
UAGDP: UDP-N-acetylglucosamine diphosphorylase | N-Acetyl-D-glucosamine 1-phosphate + H+ + UTP ⇌ Diphosphate + UDP-N-acetyl-D-glucosamine | cytoplasm | 2.7.7.23, 2.7.7.27 | AtDm6_2294 | -

Genes: AtDm6_2295, AtDm6_3649, AtDm6_2294